Sodium borate (JP18/NF)
KEGG drug D03243
Also called: Sodium tetraborate decahydrate

[Properties]
  Formula: B4O7. 10H2O. 2Na
  Exact mass: 382.0868
  Mol weight: 381.38

[Efficacy]
  Antiseptic (ophthalmic), Pharmaceutic aid (alkalizing)

[Classification]
  Anatomical Therapeutic Chemical (ATC) classification > S SENSORY ORGANS > S01 OPHTHALMOLOGICALS > S01A ANTIINFECTIVES > S01AX Other antiinfectives > S01AX07 Sodium borate
  Therapeutic category of drugs in Japan > 1  Agents affecting nervous system and sensory organs > 13  Agents affecting sensory organs > 131  Ophthalmic agents > 1319  Others
  Classification of Japanese OTC drugs > Agents for ophthalmologic use > 67 Eyewash
  Risk category of Japanese OTC drugs > Third-class OTC drugs > Inorganic and organic chemicals > Boric acid
  Drugs listed in the Japanese Pharmacopoeia > Chemicals

[Comment]
  Therapeutic category: 1319
  ATC code: S01AX07
  Product: D03243<JP>

[Cross-references]
  CAS: 1303-96-4
  PubChem: 17397396
  NIKKAJI: J138.845B
